An enzyme class
Reactions measured:
- ATP + 2-Amino-4-hydroxy-6-hydroxymethyl-7,8-dihydropteridine <-> AMP + 2-Amino-4-hydroxy-6-hydroxymethyl-7,8-dihydropteridine diphosphate

EC 2.7.6.3, 2-amino-4-hydroxy-6-hydroxymethyldihydropteridine diphosphokinase (SABIO-RK enzyme)
Other names: ATP:2-amino-4-hydroxy-6-hydroxymethyl-7,8-dihydropteridine 6'-diphosphotransferase; 2-amino-4-hydroxy-6-hydroxymethyldihydropteridine pyrophosphokinase; H2-pteridine-CH2OH pyrophosphokinase; 7,8-dihydroxymethylpterin-pyrophosphokinase; HPPK; 7,8-dihydro-6-hydroxymethylpterin pyrophosphokinase; hydroxymethyldihydropteridine pyrophosphokinase
Class: Transferases > Transferring phosphorous-containing groups > Diphosphotransferases